Coenzyme A biosynthesis in Thermosipho melanesiensis (strain DSM 12029 / CIP 104789 / BI429)

Class: Cofactor biosynthesis

Sub-pathway: CoA from (R)-pantothenate
Step 1 of 5: Type III pantothenate kinase, gene coaX (Tmel_1367), UniProt A6LMR3, EC 2.7.1.33
  (R)-pantothenate + ATP = (R)-4'-phosphopantothenate + ADP + H(+) [RHEA:16373]
  Cofactors: NH4(+), K(+)
  Location: Cytoplasm
  Evidence for the pathway: by sequence model
Step 4 of 5: Phosphopantetheine adenylyltransferase, gene coaD (Tmel_0516), UniProt A6LKD2, EC 2.7.7.3
  (R)-4'-phosphopantetheine + ATP + H(+) = 3'-dephospho-CoA + diphosphate [RHEA:19801]
  Cofactors: Mg(2+)
  Location: Cytoplasm
  Evidence for the pathway: by sequence model
